Equation: beta-D-allofuranose = beta-D-allopyranose
Participants:
- beta-D-allofuranose [β-D-allofuranose]: CHEBI:50256; formula C6H12O6, charge 0; SMILES OC[C@@H](O)[C@H]1O[C@@H](O)[C@H](O)[C@@H]1O
- beta-D-allopyranose [β-D-allose]: CHEBI:40656; formula C6H12O6, charge 0; SMILES OC[C@H]1O[C@@H](O)[C@H](O)[C@H](O)[C@@H]1O
Reaction SMILES (left to right): [H][C@]1([C@H](O)CO)O[C@@H](O)[C@H](O)[C@@H]1O>>OC[C@H]1O[C@@H](O)[C@H](O)[C@H](O)[C@@H]1O
Status: approved, chemically balanced.

Enzymes curated in Swiss-Prot (1 proteins, 1 organisms):
- Escherichia coli (strain K12): rbsD (P04982; experimental; PMID:15060078)

Literature: PMID:15060078

Enzyme classification: EC 5.4.99.62, D-ribose pyranase
Gene Ontology function: GO:0062193 D-ribose pyranase activity
Rhea entry RHEA:25609.
